Complex: CRL3 E3 ubiquitin ligase complex, KLHL2 variant
Organism: Homo sapiens
Complex Portal accession: CPX-8025
Also called: CRL3-KLHL2 complex; BCR E3 ubiquitin ligase complex, KLHL2 variant
Assembly: Heterohexamer

E3 ubiquitin ligase which catalyzes the transfer of ubiquitin from an E2 enzyme to a substrate bound to a substrate receptor by promoting the formation of an isopeptide bond between the Ub carboxy-terminus and specific lysine side chains on the substrate. CRL3-KLHL2 target proteins include the WNK kinases which play roles in the regulation of electrolyte homeostasis and Rho guanine nucleotide exchange factor ARHGEF7 (Q14155).

Properties: The cullin protein (CUL3) acts as an assembly factor that provides a scaffold for assembly of a RING box-domain protein (RBX1) and a BTB (Bric-a-brac, Tramtrack, and Broad) domain-containing proteins as substrate receptor. The BTB adaptor domain dimerizes and recruits two CUL3 subunits into the CRL3 complex via an 8 amino acid N-terminal extension sequence of CUL3 which enables binding to the 3-box, a two-helix extension of the BTB domain, in a hydrophobic groove centrally located between the BTB and BACK domains of the adaptor. The BTB-containing proteins typically host a second protein-protein interaction domain, so that a single subunit functions as both adaptor and substrate-recognition module.

Gene Ontology: Cul3-RING ubiquitin ligase complex (GO:0031463); proteasome-mediated ubiquitin-dependent protein catabolic process (GO:0043161); ubiquitin protein ligase activity (GO:0061630); ubiquitin binding (GO:0043130)

Components:
- KLHL2 (Kelch-like protein 2, UniProt O95198), 2 copies
- RBX1 (E3 ubiquitin-protein ligase RBX1, UniProt P62877), 2 copies
- CUL3 (Cullin-3, UniProt Q13618), 2 copies

EC: 2.3.2.32
Reactome: R-HSA-976101
Evidence: biological system reconstruction evidence based on inference from background scientific knowledge used in manual assertion (ECO:0005547)
References: PMID 24959344, PMID 35580799, PMID 29249570, PMID 26607111